Fructose and mannose metabolism in Acinetobacter baumannii ATCC 17978
Subsystem of iACB23LX: Novel high-quality model of A. baumannii ATCC 17978 (BioModels MODEL2309120001), a genome-scale metabolic model of Acinetobacter baumannii ATCC 17978. It holds 8 reactions and 8 genes.

reaction | equation | compartment | EC | gene rule | PMID
D Fructose 1 phosphate D glyceraldehyde 3 phosphate lyase | D-Fructose 1-phosphate <=> Dihydroxyacetone phosphate + D-Glyceraldehyde | cytosol | 4.1.2.13 | YP_001084573.2 | -
L-fuculose 1-phosphate aldolase | L-Fuculose 1-phosphate <=> Dihydroxyacetone phosphate + L-Lactaldehyde | cytosol | 4.1.2.17 | YP_001083283.1 | -
Triose-phosphate isomerase | Dihydroxyacetone phosphate <=> Glyceraldehyde 3-phosphate | cytosol | 5.3.1.1 | YP_001083396.1 | -
Fructose-1-phosphate kinase | ATP + D-Fructose 1-phosphate => ADP + D-Fructose 1,6-bisphosphate + H+ | cytosol | 2.7.1.56 | YP_001084975.1 | -
Hexokinase (D-fructose:ATP) | ATP + D-Fructose => ADP + D-Fructose 6-phosphate + H+ | cytosol | 2.7.1.1, 2.7.1.4 | YP_001084951.1 | -
GDP-mannose phyrophosphatase | GDP-D-mannose + H2O => GMP + 2 H+ + D-Mannose 1-phosphate | cytosol | 3.6.1.-, 3.6.1.21 | - | -
Mannose-1-phosphate guanylyltransferase (GDP) | GDP + H+ + D-Mannose 1-phosphate => GDP-D-mannose + Phosphate | cytosol | 2.7.7.22 | YP_001084578.1 | -
Phosphomannomutase | D-Mannose 1-phosphate <=> D-Mannose 6-phosphate | cytosol | 5.4.2.8 | YP_001083163.1 or YP_001083921.1 | -